Cofactor and Prosthetic Group Biosynthesis in Escherichia coli str. K-12 substr. MG1655 (part 1 of 2)
Subsystem of iML1515, a genome-scale metabolic model of Escherichia coli str. K-12 substr. MG1655. It holds 220 reactions and 184 genes.

reaction | equation | compartment | EC | gene rule | PMID
3,4-Dihydroxy-2-butanone-4-phosphate synthase | D-Ribulose 5-phosphate -> 3,4-dihydroxy-2-butanone 4-phosphate + Formate + H+ | cytosol | 4.1.99.12 | ribB [b3041] | -
Riboflavin synthase | 4-(1-D-Ribitylamino)-5-aminouracil + 3,4-dihydroxy-2-butanone 4-phosphate -> 6,7-Dimethyl-8-(1-D-ribityl)lumazine + 2 H2O + Phosphate | cytosol | 2.5.1.9, 2.5.1.78 | ribE [b0415] | -
Riboflavin synthase | 2 6,7-Dimethyl-8-(1-D-ribityl)lumazine -> 4-(1-D-Ribitylamino)-5-aminouracil + Riboflavin | cytosol | 2.5.1.9 | ribC [b1662] | -
Riboflavin kinase | ATP + Riboflavin -> ADP + FMN + H+ | cytosol | 2.7.1.26 | ribF [b0025] | -
Acid phosphatase (FMN) | FMN + H2O -> Phosphate + Riboflavin | cytosol | 3.1.3.102, 3.1.3.2 | yigB [b3812] or cof [b0446] or ybjI [b0844] | -
Flavin reductase | H+ + Nicotinamide adenine dinucleotide phosphate - reduced + Riboflavin -> Nicotinamide adenine dinucleotide phosphate + Reduced riboflavin | cytosol | 1.5.1.41, 1.5.1.30 | fre [b3844] or (cysJ [b2764] and cysI [b2763]) | -
Flavin reductase (NAD) | H+ + Nicotinamide adenine dinucleotide - reduced + Riboflavin -> Nicotinamide adenine dinucleotide + Reduced riboflavin | cytosol | 1.5.1.41, 1.5.1.36 | fre [b3844] | -
FMN adenylyltransferase | ATP + FMN + H+ -> Flavin adenine dinucleotide oxidized + Diphosphate | cytosol | 2.7.7.2 | ribF [b0025] | -
FMN reductase | FMN + H+ + Nicotinamide adenine dinucleotide phosphate - reduced -> Reduced FMN + Nicotinamide adenine dinucleotide phosphate | cytosol | 1.5.1.38, 1.5.1.39, 1.5.1.- | fre [b3844] or ssuE [b0937] or (cysJ [b2764] and cysI [b2763]) | -
FMN reductase | FMN + H+ + Nicotinamide adenine dinucleotide - reduced -> Reduced FMN + Nicotinamide adenine dinucleotide | cytosol | 1.5.1.41, 1.5.1.42, 1.5.1.36, 1.5.1.39, 1.5.1.- | ssuE [b0937] or fre [b3844] | -
Glutathione oxidoreductase | Oxidized glutathione + H+ + Nicotinamide adenine dinucleotide phosphate - reduced <-> 2 Reduced glutathione + Nicotinamide adenine dinucleotide phosphate | cytosol | 1.8.1.7 | gor [b3500] | -
Formaldehyde glutathione ligase (spontaneous) | Formaldehyde + Reduced glutathione <-> Hydroxymethylglutathione | cytosol | 4.4.1.22 | none (spontaneous) | -
Formaldehyde dehydrogenase | Hydroxymethylglutathione + Nicotinamide adenine dinucleotide <-> S-Formylglutathione + H+ + Nicotinamide adenine dinucleotide - reduced | cytosol | 1.1.1.284 | frmA [b0356] | -
S-Formylglutathione hydralase | S-Formylglutathione + H2O -> Formate + Reduced glutathione + H+ | cytosol | 3.1.2.12 | yeiG [b2154] or frmB [b0355] | -
NAD diphosphatase | H2O + Nicotinamide adenine dinucleotide -> AMP + 2 H+ + NMN | cytosol | 3.6.1.22, 3.6.1.9 | nudC [b3996] or ligA [b2411] | -
Nicotinamide-nucleotide adenylyltransferase | ATP + H+ + NMN -> Nicotinamide adenine dinucleotide + Diphosphate | cytosol | 2.7.7.18, 2.7.7.1 | nadR [b4390] or nadD [b0639] | -
Nicotinamide-nucleotide amidase | H2O + NMN -> Ammonium + Nicotinate D-ribonucleotide | cytosol | 3.5.1.42 | pncC [b2700] | -
Nicotinate-nucleotide dimethylbenzimidazole phosphoribosyltransferase | 5,6-Dimethylbenzimidazole + Nicotinate D-ribonucleotide -> N1-(5-Phospho-alpha-D-ribosyl)-5,6-dimethylbenzimidazole + H+ + Nicotinate | cytosol | 2.4.2.21 | cobT [b1991] | -
Alpha-ribazole 5-phosphate phosphatase | N1-(5-Phospho-alpha-D-ribosyl)-5,6-dimethylbenzimidazole + H2O -> Phosphate + N1-(alpha-D-ribosyl)-5,6-dimethylbenzimidazole | cytosol | 3.1.3.73 | cobC [b0638] | -
Adenosylcobalamin 5'-phosphate synthase | Adenosine-GDP-cobinamide + N1-(alpha-D-ribosyl)-5,6-dimethylbenzimidazole -> Adenosylcobalamin + GMP + H+ | cytosol | 2.7.8.26 | cobS [b1992] | -
Cob(I)alamin adenosyltransferase | ATP + Cob(I)alamin + H+ <-> Adenosylcobalamin + Inorganic triphosphate | cytosol | 2.5.1.17 | btuR [b1270] | -
Cobinamide adenyltransferase | ATP + Cobinamide + H+ <-> Adenosyl cobinamide + Inorganic triphosphate | cytosol | 2.5.1.17 | btuR [b1270] | -
Adenosyl cobinamide kinase | Adenosyl cobinamide + ATP -> Adenosyl cobinamide phosphate + ADP + H+ | cytosol | 2.7.1.156 | cobU [b1993] | -
Adenosyl cobinamide phosphate guanyltransferase | Adenosyl cobinamide phosphate + GTP + H+ -> Adenosine-GDP-cobinamide + Diphosphate | cytosol | 2.7.7.62 | cobU [b1993] | -
Nicotinic acid mononucleotide pyrophosphorylase | ATP + H2O + Nicotinate + 5-Phospho-alpha-D-ribose 1-diphosphate -> ADP + Nicotinate D-ribonucleotide + Phosphate + Diphosphate | cytosol | 6.3.4.21 | pncB [b0931] | -
NMN nucleosidase | H2O + NMN -> H+ + Nicotinamide + Alpha-D-Ribose 5-phosphate | cytosol | 3.2.2.14 | - | -
Nicotinamidase | H2O + Nicotinamide -> Nicotinate + Ammonium | cytosol | 3.5.1.19 | pncA [b1768] | -
Hydroxymethylpyrimidine kinase (ATP) | 4-Amino-5-hydroxymethyl-2-methylpyrimidine + ATP -> 4-Amino-2-methyl-5-phosphomethylpyrimidine + ADP + H+ | cytosol | 2.7.1.49 | thiD [b2103] or pdxK [b2418] | -
Phosphomethylpyrimidine kinase | 4-Amino-2-methyl-5-phosphomethylpyrimidine + ATP -> 2-Methyl-4-amino-5-hydroxymethylpyrimidine diphosphate + ADP | cytosol | 2.7.4.7 | thiD [b2103] | -
Thiamine-phosphate diphosphorylase | 2-Methyl-4-amino-5-hydroxymethylpyrimidine diphosphate + 4-Methyl-5-(2-phosphoethyl)-thiazole + H+ -> Diphosphate + Thiamin monophosphate | cytosol | 2.5.1.3 | thiE [b3993] | -
Thiamine-phosphate kinase | ATP + Thiamin monophosphate -> ADP + Thiamine diphosphate | cytosol | 2.7.4.16 | thiL [b0417] | -
Thiamin pyrophosphatase | H2O + Thiamine diphosphate -> H+ + Phosphate + Thiamin monophosphate | cytosol | 3.6.1.-, 3.6.1.15 | nudJ [b1134] | -
ThDP adenylyl transferase | ADP + H+ + Thiamine diphosphate -> Adenosine thiamine triphosphate + Phosphate | cytosol | 2.7.7 | - | -
2-Methyl-4-amino-5-hydroxymethylpyrimidine diphosphatase | 2-Methyl-4-amino-5-hydroxymethylpyrimidine diphosphate + H2O -> 4-Amino-2-methyl-5-phosphomethylpyrimidine + H+ + Phosphate | cytosol | - | cof [b0446] or nudJ [b1134] | -
NAD kinase | ATP + Nicotinamide adenine dinucleotide -> ADP + H+ + Nicotinamide adenine dinucleotide phosphate | cytosol | 2.7.1.23 | nadK [b2615] | -
Isochorismate synthase | Chorismate <-> Isochorismate | cytosol | 5.4.4.2 | menF [b2265] | -
Isochorismatase | H2O + Isochorismate -> 2,3-Dihydro-2,3-dihydroxybenzoate + Pyruvate | cytosol | 3.3.2.1 | entB [b0595] | -
2,3-dihydro-2,3-dihydroxybenzoate dehydrogenase | 2,3-Dihydro-2,3-dihydroxybenzoate + Nicotinamide adenine dinucleotide <-> 2,3-Dihydroxybenzoate + H+ + Nicotinamide adenine dinucleotide - reduced | cytosol | 1.3.1.28 | entA [b0596] | -
2,3-dihydroxybenzoate adenylate synthase | 2,3-Dihydroxybenzoate + ATP + H+ -> (2,3-Dihydroxybenzoyl)adenylate + Diphosphate | cytosol | 2.7.7.58 | entE [b0594] | -
Enterochelin synthase | 3 (2,3-Dihydroxybenzoyl)adenylate + 3 L-seryl-AMP -> 6 AMP + Enterochelin + 9 H+ | cytosol | - | entD [b0583] | -
1-deoxy-D-xylulose 5-phosphate synthase | Glyceraldehyde 3-phosphate + H+ + Pyruvate -> CO2 + 1-deoxy-D-xylulose 5-phosphate | cytosol | 2.2.1.7 | dxs [b0420] | -
1-deoxy-D-xylulose reductoisomerase | 1-deoxy-D-xylulose 5-phosphate + H+ + Nicotinamide adenine dinucleotide phosphate - reduced -> 2-C-methyl-D-erythritol 4-phosphate + Nicotinamide adenine dinucleotide phosphate | cytosol | 1.1.1.267 | dxr [b0173] | -
2-C-methyl-D-erythritol 4-phosphate cytidylyltransferase | 2-C-methyl-D-erythritol 4-phosphate + CTP + H+ -> 4-(cytidine 5'-diphospho)-2-C-methyl-D-erythritol + Diphosphate | cytosol | 2.7.7.60 | ispD [b2747] | -
4-(cytidine 5'-diphospho)-2-C-methyl-D-erythritol kinase | 4-(cytidine 5'-diphospho)-2-C-methyl-D-erythritol + ATP -> 2-phospho-4-(cytidine 5'-diphospho)-2-C-methyl-D-erythritol + ADP + H+ | cytosol | 2.7.1.148 | ispE [b1208] | -
2-C-methyl-D-erythritol 2,4-cyclodiphosphate synthase | 2-phospho-4-(cytidine 5'-diphospho)-2-C-methyl-D-erythritol -> 2-C-methyl-D-erythritol 2,4-cyclodiphosphate + CMP | cytosol | 4.6.1.12 | ispF [b2746] | -
2C-methyl-D-erythritol 2,4 cyclodiphosphate dehydratase | 2-C-methyl-D-erythritol 2,4-cyclodiphosphate + 2 Flavodoxin reduced + H+ -> 2 Flavodoxin semi oxidized + 1-hydroxy-2-methyl-2-(E)-butenyl 4-diphosphate + H2O | cytosol | - | (ispG [b2515] and fldB [b2895]) or (ispG [b2515] and fldA [b0684]) | -
1-hydroxy-2-methyl-2-(E)-butenyl 4-diphosphate reductase (dmpp) | 1-hydroxy-2-methyl-2-(E)-butenyl 4-diphosphate + H+ + Nicotinamide adenine dinucleotide - reduced -> Dimethylallyl diphosphate + H2O + Nicotinamide adenine dinucleotide | cytosol | 1.17.1.2 | ispH [b0029] | -
Dimethylallyltranstransferase | Dimethylallyl diphosphate + Isopentenyl diphosphate -> Geranyl diphosphate + Diphosphate | cytosol | 2.5.1.1 | ispA [b0421] | -
Geranyltranstransferase | Geranyl diphosphate + Isopentenyl diphosphate -> Farnesyl diphosphate + Diphosphate | cytosol | 2.5.1.10 | ispA [b0421] | -
Undecaprenyl diphosphate synthase | Farnesyl diphosphate + 8 Isopentenyl diphosphate -> 8 Diphosphate + Undecaprenyl diphosphate | cytosol | 2.5.1.31 | ispU [b0174] | -
Heme O synthase | Farnesyl diphosphate + H2O + Protoheme -> Heme O + Diphosphate | cytosol | 2.5.1.- | cyoE [b0428] | -
Octaprenyl pyrophosphate synthase | Farnesyl diphosphate + 5 Isopentenyl diphosphate -> All-trans-Octaprenyl diphosphate + 5 Diphosphate | cytosol | 2.5.1.90 | ispB [b3187] | -
Hydroxybenzoate octaprenyltransferase | 4-Hydroxybenzoate + All-trans-Octaprenyl diphosphate -> 3-Octaprenyl-4-hydroxybenzoate + Diphosphate | cytosol | 2.5.1.39 | ubiA [b4040] | -
Octaprenyl-hydroxybenzoate decarboxylase | 3-Octaprenyl-4-hydroxybenzoate + H+ -> 2-Octaprenylphenol + CO2 | cytosol | 4.1.1.98 | ubiD [b3843] | -
2-Octaprenylphenol hydroxylase (anaerobic) | 2-Octaprenylphenol + 2 ATP + 3 H2O + Nicotinamide adenine dinucleotide -> 2-Octaprenyl-6-hydroxyphenol + 2 ADP + 3 H+ + Nicotinamide adenine dinucleotide - reduced + 2 Phosphate | cytosol | - | - | -
2-octaprenyl-6-hydroxyphenol methylase | 2-Octaprenyl-6-hydroxyphenol + S-Adenosyl-L-methionine -> 2-Octaprenyl-6-methoxyphenol + S-Adenosyl-L-homocysteine + H+ | cytosol | 2.1.1.222 | ubiG [b2232] | -
2-octaprenyl-6-methoxyphenol hydroxylase (NADPH) | 2-Octaprenyl-6-methoxyphenol + H+ + Nicotinamide adenine dinucleotide phosphate - reduced + O2 -> 2-Octaprenyl-6-methoxy-1,4-benzoquinol + H2O + Nicotinamide adenine dinucleotide phosphate | cytosol | - | ubiH [b2907] | -
2-Octaprenyl-6-methoxy-benzoquinol methylase | 2-Octaprenyl-6-methoxy-1,4-benzoquinol + S-Adenosyl-L-methionine -> 2-Octaprenyl-3-methyl-6-methoxy- 1,4-benzoquinol + S-Adenosyl-L-homocysteine + H+ | cytosol | 2.1.1.201 | ubiE [b3833] | -
2-Octaprenyl-3-methyl-6-methoxy-1,4-benzoquinol hydroxylase (anaerobic) | 2-Octaprenyl-3-methyl-6-methoxy- 1,4-benzoquinol + 2 ATP + 3 H2O + Nicotinamide adenine dinucleotide -> 2-Octaprenyl-3-methyl-5-hydroxy-6-methoxy-1,4-benzoquinol + 2 ADP + 3 H+ + Nicotinamide adenine dinucleotide - reduced + 2 Phosphate | cytosol | - | - | -
3-Dimethylubiquinonol 3-methyltransferase | 2-Octaprenyl-3-methyl-5-hydroxy-6-methoxy-1,4-benzoquinol + S-Adenosyl-L-methionine -> S-Adenosyl-L-homocysteine + H+ + Ubiquinol-8 | cytosol | 2.1.1.64 | ubiG [b2232] | -
2-Octaprenyl-3-methyl-6-methoxy-1,4-benzoquinol hydroxylase (NADPHl) | 2-Octaprenyl-3-methyl-6-methoxy- 1,4-benzoquinol + H+ + Nicotinamide adenine dinucleotide phosphate - reduced + O2 -> 2-Octaprenyl-3-methyl-5-hydroxy-6-methoxy-1,4-benzoquinol + H2O + Nicotinamide adenine dinucleotide phosphate | cytosol | - | ubiF [b0662] | -
2-Octaprenylphenol hydroxylase (NADPH) | 2-Octaprenylphenol + H+ + Nicotinamide adenine dinucleotide phosphate - reduced + O2 -> 2-Octaprenyl-6-hydroxyphenol + H2O + Nicotinamide adenine dinucleotide phosphate | cytosol | - | ubiI [b2906] | -
1,4-dihydroxy-2-naphthoate octaprenyltransferase | 1,4-Dihydroxy-2-naphthoate + H+ + All-trans-Octaprenyl diphosphate -> 2-Demethylmenaquinol 8 + CO2 + Diphosphate | cytosol | 2.5.1.74 | menA [b3930] | -
S-adenosylmethione:2-demthylmenaquinole methyltransferase (menaquinone 8) | 2-Demethylmenaquinol 8 + S-Adenosyl-L-methionine -> S-Adenosyl-L-homocysteine + H+ + Menaquinol 8 | cytosol | 2.1.1.163 | ubiE [b3833] | -
Isopentenyl-diphosphate D-isomerase | Isopentenyl diphosphate <-> Dimethylallyl diphosphate | cytosol | 5.3.3.2 | idi [b2889] | -
1-hydroxy-2-methyl-2-(E)-butenyl 4-diphosphate reductase (ipdp) | 1-hydroxy-2-methyl-2-(E)-butenyl 4-diphosphate + H+ + Nicotinamide adenine dinucleotide - reduced -> H2O + Isopentenyl diphosphate + Nicotinamide adenine dinucleotide | cytosol | 1.17.1.2 | ispH [b0029] | -
Pyridoxine 5'-phosphate synthase | 1-deoxy-D-xylulose 5-phosphate + Nicotinamide adenine dinucleotide + O-Phospho-4-hydroxy-L-threonine -> CO2 + 2 H2O + H+ + Nicotinamide adenine dinucleotide - reduced + Pyridoxine 5'-phosphate + Phosphate | cytosol | - | pdxJ [b2564] and pdxA [b0052] | -
Pyridoxine 5-phosphate phosphatase | H2O + Pyridoxine 5'-phosphate -> Phosphate + Pyridoxine | cytosol | 3.1.3.74 | ybhA [b0766] | -
Pyridoxine kinase | ATP + Pyridoxine -> ADP + H+ + Pyridoxine 5'-phosphate | cytosol | 2.7.1.35 | pdxK [b2418] | -
Pyridoxine 5'-phosphate oxidase | O2 + Pyridoxine 5'-phosphate -> Hydrogen peroxide + Pyridoxal 5'-phosphate | cytosol | 1.4.3.5 | pdxH [b1638] | -
Alanine transaminase | L-Alanine + Pyridoxal 5'-phosphate -> Pyridoxamine 5'-phosphate + Pyruvate | cytosol | - | ltaE [b0870] or glyA [b2551] | -
Pyridoxamine 5'-phosphate oxidase | H2O + O2 + Pyridoxamine 5'-phosphate -> Hydrogen peroxide + Ammonium + Pyridoxal 5'-phosphate | cytosol | 1.4.3.5 | pdxH [b1638] | -
D-alanine transaminase | D-Alanine + Pyridoxal 5'-phosphate -> Pyridoxamine 5'-phosphate + Pyruvate | cytosol | - | glyA [b2551] or ltaE [b0870] | -
Hypothetical enyme | H2O + Pyridoxamine 5'-phosphate -> Phosphate + Pyridoxamine | cytosol | 3.1.3.74 | - | -
Pyridoxamine kinase | ATP + Pyridoxamine -> ADP + H+ + Pyridoxamine 5'-phosphate | cytosol | 2.7.1.35 | pdxK [b2418] | -
Pyridoxal 5-phosphate phosphatase | H2O + Pyridoxal 5'-phosphate -> Phosphate + Pyridoxal | cytosol | 3.1.3.74 | cof [b0446] or yigL [b3826] or ybhA [b0766] or umpH [b0675] | -
Pyridoxal kinase | ATP + Pyridoxal -> ADP + H+ + Pyridoxal 5'-phosphate | cytosol | 2.7.1.35 | pdxK [b2418] or pdxY [b1636] | -
Pyridoxine 5'-phosphate oxidase (anaerboic | Nicotinamide adenine dinucleotide + Pyridoxine 5'-phosphate -> H+ + Nicotinamide adenine dinucleotide - reduced + Pyridoxal 5'-phosphate | cytosol | - | - | -
Thiazole phosphate synthesis | ATP + Dehydroglycine + 1-deoxy-D-xylulose 5-phosphate + H+ + IscS with bound sulfur + Nicotinamide adenine dinucleotide phosphate - reduced -> 4-Methyl-5-(2-phosphoethyl)-thiazole + AMP + CO2 + 2 H2O + IscS sulfur acceptor protein + Nicotinamide adenine dinucleotide phosphate + Diphosphate | cytosol | - | thiI [b0423] and thiH [b3990] and iscS [b2530] and thiF [b3992] and thiS [b4407] | -
ISC Cysteine desulfuration | L-Cysteine + IscS sulfur acceptor protein -> L-Alanine + IscS with bound sulfur | cytosol | - | iscS [b2530] | -
8-amino-7-oxononanoate synthase | L-Alanine + Pimeloyl-[acyl-carrier protein] -> 8-Amino-7-oxononanoate + Acyl carrier protein + CO2 | cytosol | 2.3.1.47 | bioF [b0776] | -
Adenosylmethionine-8-amino-7-oxononanoate transaminase | 8-Amino-7-oxononanoate + S-Adenosyl-L-methionine <-> S-Adenosyl-4-methylthio-2-oxobutanoate + 7,8-Diaminononanoate | cytosol | 2.6.1.62 | bioA [b0774] | -
Dethiobiotin synthase | ATP + CO2 + 7,8-Diaminononanoate -> ADP + Dethiobiotin + 3 H+ + Phosphate | cytosol | 6.3.3.3 | bioD [b0778] | -
Biotin synthase | [2Fe-2S] iron-sulfur cluster + S-Adenosyl-L-methionine + Dethiobiotin -> [2Fe-1S] desulfurated iron-sulfur cluster + Biotin + 5'-Deoxyadenosine + H+ + L-Methionine | cytosol | - | bioB [b0775] | -
SUF [2Fe-2S] regeneration | [2Fe-1S] desulfurated iron-sulfur cluster + ATP + H2O + SufBCD scaffold complex + SufSE with bound sulfur -> ADP + 5 H+ + Phosphate + SufBCD with bound [2Fe-2S] cluster + SufSE sulfur acceptor complex | cytosol | - | sufS [b1680] and sufE [b1679] and sufC [b1682] and sufD [b1681] and sufB [b1683] | -
SUF [2Fe-2S] Transfer | 4 H+ + SufBCD with bound [2Fe-2S] cluster -> [2Fe-2S] iron-sulfur cluster + SufBCD scaffold complex | cytosol | - | sufC [b1682] and sufD [b1681] and sufA [b1684] and sufB [b1683] | -
SUF [2Fe-2S] Synthesis | ATP + Flavin adenine dinucleotide reduced + 2 Fe2+ + H2O + SufBCD scaffold complex + 2 SufSE with bound sulfur -> ADP + Flavin adenine dinucleotide oxidized + 7 H+ + Phosphate + SufBCD with bound [2Fe-2S] cluster + 2 SufSE sulfur acceptor complex | cytosol | - | sufS [b1680] and sufB [b1683] and sufD [b1681] and sufC [b1682] and sufE [b1679] | -
SUF [2Fe-2S] Synthesis II | ATP + Flavin adenine dinucleotide reduced + 2 Fe2+ + H2O + SufBCD with bound [2Fe-2S] cluster + 2 SufSE with bound sulfur -> ADP + Flavin adenine dinucleotide oxidized + 7 H+ + Phosphate + SufBCD with two bound [2Fe-2S] clusters + 2 SufSE sulfur acceptor complex | cytosol | - | sufS [b1680] and sufB [b1683] and sufD [b1681] and sufC [b1682] and sufE [b1679] | -
SUF [4Fe-4S] Reduction | Flavin adenine dinucleotide reduced + 2 H+ + SufBCD with two bound [2Fe-2S] clusters -> Flavin adenine dinucleotide oxidized + SufBCD with bound [4Fe-4S] cluster | cytosol | - | sufC [b1682] and sufD [b1681] and sufB [b1683] | -
SUF [4Fe-4S] Transfer | 4 H+ + SufBCD with bound [4Fe-4S] cluster -> [4Fe-4S] iron-sulfur cluster + SufBCD scaffold complex | cytosol | - | sufC [b1682] and sufD [b1681] and sufA [b1684] and sufB [b1683] | -
Lipoate synthase | [4Fe-4S] iron-sulfur cluster + 2 S-Adenosyl-L-methionine + H+ + Nicotinamide adenine dinucleotide + Octanoate (protein bound) -> [2Fe-2S] iron-sulfur cluster + 2 5'-Deoxyadenosine + 2 Fe2+ + Lipoate (protein bound) + 2 L-Methionine + Nicotinamide adenine dinucleotide - reduced | cytosol | - | lipA [b0628] | -
5'-deoxyadenosine nuclosidase | 5'-Deoxyadenosine + H2O -> 5'-deoxyribose + Adenine | cytosol | - | mtn [b0159] | -
Ferrochelatase | Fe2+ + Protoporphyrin -> 2 H+ + Protoheme | cytosol | 4.99.1.1 | hemH [b0475] or yfeX [b2431] or efeB [b1019] | -
Sirohydrochlorin ferrochelatase | Fe2+ + Sirohydrochlorin -> 3 H+ + Siroheme | cytosol | 4.99.1.4 | cysG [b3368] | -
ISC [2Fe-2S] Synthesis | Flavin adenine dinucleotide reduced + 2 Fe2+ + 2 IscS with bound sulfur + IscU scaffold protein -> Flavin adenine dinucleotide oxidized + 6 H+ + 2 IscS sulfur acceptor protein + IscU with bound [2Fe-2S] cluster | cytosol | - | iscS [b2530] and iscU [b2529] | -
ISC [2Fe-2S] Transfer | 4 H+ + IscU with bound [2Fe-2S] cluster -> [2Fe-2S] iron-sulfur cluster + IscU scaffold protein | cytosol | - | iscU [b2529] and iscA [b2528] | -
ISC [2Fe-2S] regeneration | [2Fe-1S] desulfurated iron-sulfur cluster + IscS with bound sulfur + IscU scaffold protein -> 4 H+ + IscS sulfur acceptor protein + IscU with bound [2Fe-2S] cluster | cytosol | - | iscU [b2529] and iscS [b2530] | -
ISC [2Fe-2S] Synthesis II | Flavin adenine dinucleotide reduced + 2 Fe2+ + 2 IscS with bound sulfur + IscU with bound [2Fe-2S] cluster -> Flavin adenine dinucleotide oxidized + 6 H+ + 2 IscS sulfur acceptor protein + IscU with two bound [2Fe-2S] clusters | cytosol | - | iscS [b2530] and iscU [b2529] | -
ISC [4Fe-4S] Reduction | Flavin adenine dinucleotide reduced + 2 H+ + IscU with two bound [2Fe-2S] clusters -> Flavin adenine dinucleotide oxidized + IscU with bound [4Fe-4S] cluster | cytosol | - | iscU [b2529] | -
ISC [4Fe-4S] Transfer | 4 H+ + IscU with bound [4Fe-4S] cluster -> [4Fe-4S] iron-sulfur cluster + IscU scaffold protein | cytosol | - | iscU [b2529] and iscA [b2528] | -
Iron-sulfur cluster damage (peroxide, spontaneous) | 2 [4Fe-4S] iron-sulfur cluster + Hydrogen peroxide + 2 H+ -> 2 [3Fe-4S] damaged iron-sulfur cluster + 2 Iron (Fe3+) + 2 H2O | cytosol | - | none (spontaneous) | -
Iron-sulfur cluster repair | [3Fe-4S] damaged iron-sulfur cluster + Fe2+ -> [4Fe-4S] iron-sulfur cluster | cytosol | - | ytfE [b4209] | -
Iron-sulfur cluster damage (nitrous oxide, spontaneous) | 2 [4Fe-4S] iron-sulfur cluster + 2 H+ + 2 Nitric oxide -> 2 [3Fe-4S] damaged iron-sulfur cluster + 2 Iron (Fe3+) + H2O + Nitrous oxide | cytosol | - | none (spontaneous) | -
Fe(III) reduction | Flavin adenine dinucleotide reduced + 2 Iron (Fe3+) -> Flavin adenine dinucleotide oxidized + 2 Fe2+ + 2 H+ | cytosol | - | fre [b3844] | -
SUF Cysteine desulfuration | L-Cysteine + SufSE sulfur acceptor complex -> L-Alanine + SufSE with bound sulfur | cytosol | - | sufS [b1680] and sufE [b1679] | -
MoaD sulfuration (nadh, assumed) | IscS with bound sulfur + MoaD Protein with bound AMP + Nicotinamide adenine dinucleotide - reduced -> AMP + IscS sulfur acceptor protein + MoaD Protein with thiocarboxylate + Nicotinamide adenine dinucleotide | cytosol | - | moaD [b0784] and iscS [b2530] | -